PSMD1
Organism: Homo sapiens

Complexes listed under this subunit:
1. ADRM1, PSMD1 [PDB; PDB:6co4]
2. HT_SC_Cluster273: TUBAL3, CLUH, EPRS1, TUBA3C, TUBA3D, POLR2B, MAT2A, TUBA1B, TUBA4A, MAT1A, TUBA3E, TUBA1A, GCN1, PSMD1, TUBA1C, POLR1B, MDN1, TUBA8 [Compleat]